An enzyme

## Reaction
  2 glyoxylate = 2-hydroxy-3-oxopropanoate + CO2

## Reactions in KEGG
  2 Glyoxylate <=> 2-Hydroxy-3-oxopropanoate + CO2 (R00013)

## Substrates
  glyoxylate

## Products
  2-hydroxy-3-oxopropanoate; CO2

## Pathways
  Glyoxylate and dicarboxylate metabolism (map00630)
  Metabolic pathways (map01100)

This enzyme is tartronate-semialdehyde synthase.
EC 4.1.1.47
Class: Lyases > Carbon-carbon lyases > Carboxy-lyases
Systematic name: glyoxylate carboxy-lyase (dimerizing; 2-hydroxy-3-oxopropanoate-forming)
Also called: tartronate semialdehyde carboxylase; glyoxylate carbo-ligase; glyoxylic carbo-ligase; hydroxymalonic semialdehyde carboxylase; tartronic semialdehyde carboxylase; glyoxalate carboligase; glyoxylate carboxy-lyase (dimerizing); glyoxylate carboxy-lyase (dimerizing; tartronate-semialdehyde-forming)

## Comment
  A flavoprotein.

## Orthologs
  tartronate-semialdehyde synthase (gcl, K01608): E. coli gcl

## History
  EC 4.1.1.47 created 1972

## References
  GUPTA NK and VENNESLAND B. GLYOXYLATE CARBOLIGASE OF ESCHERICHIA COLI: A FLAVOPROTEIN. J Biol Chem 239:3787-9 (1964) PMID:14257608
  BARKULIS SS and KRAKOW G. Conversion of glyoxylate to hydroxypyruvate by extracts of Escherichia coli. Biochim Biophys Acta 21:593-4 (1956) PMID:13363977
